Ligand: CLV3
Organism: Arabidopsis thaliana
Protein name: Protein CLAVATA 3

Receptors in cell-cell communication lists:
- BAM1 (Leucine-rich repeat receptor-like serine/threonine-protein kinase BAM1): listed by PlantPhoneDB; from STRING; from BIOGRID; from literature
- BAM2 (Leucine-rich repeat receptor-like serine/threonine-protein kinase BAM2): listed by PlantPhoneDB; from STRING; from BIOGRID; from literature
- BAM3 (Leucine-rich repeat receptor-like serine/threonine-protein kinase BAM3): listed by PlantPhoneDB; from STRING
- CLV1 (Receptor protein kinase CLAVATA1): listed by PlantPhoneDB; from STRING; from BIOGRID; from interactome2.0; from literature
- CLV2 (Receptor-like protein CLAVATA2): listed by PlantPhoneDB; from STRING; from literature
- CR4: listed by PlantPhoneDB; from STRING
- CRN (Inactive leucine-rich repeat receptor-like protein kinase CORYNE): listed by PlantPhoneDB; from STRING; from literature
- HAE: listed by PlantPhoneDB; from STRING
- HSL2 (LRR receptor-like serine/threonine-protein kinase HSL2): listed by PlantPhoneDB; from STRING
- KAPP (Protein phosphatase 2C 70): listed by PlantPhoneDB; from STRING
- PXY: listed by PlantPhoneDB; from STRING
- RPK2 (LRR receptor-like serine/threonine-protein kinase RPK2): listed by PlantPhoneDB; from STRING
- STM (Homeobox protein SHOOT MERISTEMLESS): listed by PlantPhoneDB; from STRING